Target: UBE2NL
Organism: Homo sapiens
Identifier: Q5JXB2
Protein name: Putative ubiquitin-conjugating enzyme E2 N-like

Regulation collected from pathway and interaction resources:
- RPS27A+UBA1 complex activates UBE2NL [SIGNOR; PMID 34199813]
- RPS27A+UBA6 complex activates UBE2NL [SIGNOR; PMID 34199813]
- UBA1+UBA52 complex activates UBE2NL [SIGNOR; PMID 34199813]
- UBA1+UBB complex activates UBE2NL [SIGNOR; PMID 34199813]
- UBA1+UBC complex activates UBE2NL [SIGNOR; PMID 34199813]
- UBA52+UBA6 complex activates UBE2NL [SIGNOR; PMID 34199813]
- UBA6+UBB complex activates UBE2NL [SIGNOR; PMID 34199813]
- UBA6+UBC complex activates UBE2NL [SIGNOR; PMID 34199813]

Intercellular roles and location: intracellular